Organism: Homo sapiens
EC: 2.1.1.204
Location: Nucleus (Probable)
General function: Involved in DNA binding
Specific function: Specifically methylates cytosine 38 in the anticodon loop of tRNA(Asp).
Domains: DNA_methylase (PF00145)

Reactions
S-Adenosylmethionine + cytosine(38) in tRNA = S-Adenosylhomocysteine + 5-methylcytosine(38) in tRNA (experimental data)

Associated metabolites
S-Adenosylmethionine; S-Adenosylhomocysteine; 5-Methylcytosine; Pentamidine (PMID 18263620); Glycerol

Gene Ontology
Biological process: tRNA processing; response to amphetamine
Cellular component: nucleus
Function: nucleic acid binding; dna binding; binding
Molecular function: DNA (cytosine-5-)-methyltransferase activity; DNA binding; RNA binding
Process: metabolic process; macromolecule metabolic process; cellular macromolecule metabolic process; dna metabolic process; dna modification; dna alkylation; dna methylation

References
PMID 15489334, PMID 15164054, PMID 9425235, PMID 9599025, PMID 9592134, PMID 11551826, PMID 16424344, PMID 11139614

Protein: tRNA (cytosine(38)-C(5))-methyltransferase (gene TRDMT1, UniProt O14717, HMDBP03048, locus 10p15.1); also called DNA (cytosine-5)-methyltransferase-like protein 2, DNA MTase homolog HsaIIP, DNA methyltransferase homolog HsaIIP, Dnmt2, M.HsaIIP, PuMet